# PPP2R3C
Organism: Homo sapiens

Complexes listed under this subunit:
ABCB1-PPP2R3C-TFPI2 complex: ABCB1, TFPI2, PPP2R3C [CORUM; PMID 24333728]